A KEGG ortholog group

Functional classification:
* KEGG Orthology (KO) > Brite Hierarchies > Protein families: signaling and cellular processes > Transporters
* Transporters > Major facilitator superfamily (MFS) > Nitrate/nitrite transporters > Proton-dependent oligopeptide transporter (POT/PTR) family

This ortholog is MFS transporter, POT/PTR family, nitrite transporter.
KEGG ortholog K26553
Symbol: NPF3, NITR, NRT1

Genes in model organisms:
* Arabidopsis thaliana (thale cress): AT1G68570
* Oryza sativa japonica (Japanese rice): 107276905, 4338777, 4338778, 4338779, 4340701

Cross-references:
* TC: 2.A.17.3.6

References:
* Sugiura M et al. A nitrite transporter associated with nitrite uptake by higher plant chloroplasts. Plant Cell Physiol 48:1022-35 (2007) doi:10.1093/pcp/pcm073
